Possible Homo sapiens genes, matched automatically to the figure's text: TPR, SAMD9L, IFT122, IFT140, IFT43, TULP3, BBS1, BBS4, BBS7, BBS9, BBS5, IFT52, IFT25, IFT46, IFT20, IFT74, IFT57, IFT80, IFT172, IFT81, IFT88, IFT22, RAB15, RAB14, RAB12

Caption: Ciliary-vesicle-dependent steps of ciliogenesis, and modular organization and mechanism of the IFT machinery. (a) A pathway for ciliogenesis involves a ciliary vesicle and the small GTPases Rab8 and Rab11. The mother centriole uses distal appendages (which mature into transition fibres) to interact with a Rab11-associated ciliary vesicle (1). Rabin8 and coat protein small GTPase tethering complexes (including TRAPPII) are recruited to the ciliary vesicle (2). Rab8 is then recruited and seems to mark a Rab11-to-Rab8 switch, although this event is not clearly defined spatiotemporally (3). A transition zone (TZ) emerges (4), from which axoneme extension occurs (5), either before or following fusion of the invaginated ciliary vesicle with the plasma membrane (6). Both the transition fibres on the basal body and mature TZ help to seal the ciliary compartment, which is identifiable by the presence of Rab8. (b) Model for IFT-mediated transport. A complete anterograde IFT particle (including kinesin motor(s), IFT sub-complexes A and B, and the BBSome) assembles near or at the basal body transition fibres in association with the periciliary membrane, from components trafficked to the base of the cilium and centriolar satellites (1,2). Ciliary cargo is loaded onto IFT particles (3) and transported to the tip of the cilium (4) using one or more anterograde motors. Heterotrimeric kinesin-2 (Kin-II) is normally required for this motility, although additional kinesins may be used, including Kif17 (OSM-3). Remodelling at the tip (5) prepares the IFT machinery for retrograde transport (6), and at the base completes the IFT cycle (7). How the dynein and kinesin machineries move to the tip and back, respectively, remains unclear (shown as question marks). Cilia possess a proximal axoneme composed of doublet microtubules (MTs), and often have a distal axoneme with singlet MTs. In many C. elegans cilia, Kin-II and OSM-3 operate coordinately along doublet MTs, whereas OSM-3 acts alone in the distal segment. On the right, the composition and organization of the IFT machinery are depicted together with their various structural and functional domains (including β-propeller and TPR/solenoid motifs, small GTPases, coiled-coils and pleckstrin homology (PH) phosphatidylinositol lipid-binding module).
Paper: The roles of evolutionarily conserved functional modules in cilia-related trafficking. Ching-Hwa Sung, et al. Nat Cell Biol. ;15(12):1387-1397. PMC4016715, Figure 2
Pathway figure: Ciliary-vesicle-dependent steps of ciliogenesis, and modular organization and mechanism of the IFT machinery
